Increase, Oxidative Stress leads to Increase, Mitochondrial dysfunction
Key event relationship 3129, AOP-Wiki
Upstream event: Increase, Oxidative Stress
Downstream event: Increase, Mitochondrial dysfunction

Part of:
- Inhibition of mitochondrial electron transport chain (ETC) complexes leading to kidney toxicity (AOP 437)
- AOPs of amorphous silica nanoparticles: ROS-mediated oxidative stress increased respiratory dysfunction and diseases. (AOP 481)
- ERa inactivation alters mitochondrial functions and insulin signalling in skeletal muscle and leads to insulin resistance and metabolic syndrome (AOP 497)
- Nrf2 inhibition leading to vascular disrupting effects through activating apoptosis signal pathway and mitochondrial dysfunction (AOP 509)
- The AOP framework on ROS-mediated oxidative stress induced vascular disrupting effects (AOP 511)
- Emerging OPFRS reproductive outcome pathway (AOP 595)

Description:
Oxidative stress is a cellular state in which there is excess generation of reactive oxygen species (ROS) and oxidation of macromolecules (Guo et al., 2013). The oxidation of macromolecules in particular can lead to many sources of mitochondrial dysfunction, such as the peroxidation of proteins essential to calcium homeostasis within the cell, dysfunction of the mitochondrial permeability transition pore (mPTP), altered mitochondrial membrane potential, and changes in antioxidant gene expression (Kruidering et al., 1997; Belyaeva et al., 2012; Guo et al., 2013).

Biological plausibility:
The biological rationale for linking increased oxidative stress with an increase in mitochondrial dysfunction is strong. This is supported by a variety of articles (Bhatti, Bhatti, and Reddy, 2017).
ROS molecules attack proteins, lipids, and nucleic acids non-specifically, which then continues to cause increased mitochondrial dysfunction (Kruidering et al., 1997). One example of a sign of mitochondrial dysfunction is the opening of the MPT pore, which is induced by calcium overload within the mitochondria, elevated phosphate levels, adenine nucleotide depletion, and conditions of oxidative stress (Belyaeva et al., 2012). Calcium homoeostasis proteins are known to be particularly vulnerable to ROS attack, resulting in oxidative stress leading to calcium excess in the mitochondria (Guo et al., 2013). Increased oxidative stress is also known to lead to changes in membrane potential and changes in antioxidant gene expression for genes such as superoxide dismutase (SOD) (Huerta-García et al., 2014). Mitochondrial changes occur in situations of increased oxidative stress due to the increased content of oxidized macromolecules within the cell as oxidative stress progresses (Guo et al., 2013).

Empirical evidence:
Dose concordance
There were several studies which directly assessed the dose concordance between increased oxidative stress and increased mitochondrial dysfunction. One study compared the ROS formation and mitochondrial membrane potential in pig kidney mitochondria when treated with cisplatin concentrations of 100 and 500 μM (Kruidering et al., 1997). They found ROS formation, which was dose-dependant, caused a likewise dose-dependant decrease in mitochondrial membrane potential, which had a lower rate of change than ROS production (Kruidering et al., 1997). Another study found that rat kidney mitochondria treated with uranium acetate for 30 minutes showed significant ROS formation and lipid peroxidation with 100 μM treatment, while mitochondrial membrane potential was not altered significantly until 200 μM (Shaki et al., 2012). In addition, following treatment for an hour, rat kidney mitochondria did not show mitochondrial outer membrane integrity loss until treated with 200 μM uranium acetate. ROS production and GSH depletion were both significant as of 50 μM (Shaki et al., 2012). A study of copper, cadmium, and mercury on human kidney cells found that when treated for 3 hours with cadmium and mercury, significant increases in ROS formation occurred at 10 μM, while proton leakage across the mitochondrial membrane was not significantly increased from the control until 100 or 50 μM (Belyaeva et al., 2012). Another article found that copper nanoparticle treatment for 12 hours resulted in oxidative stress, characterized by increased lipid peroxidation and decreased SOD activity, which occurred at a dose of 20 μg/mL; however,mitochondrial membrane potential was not significantly decreased until 60 μg/mL (Zhang et al., 2018).
Temporal concordance
Very few studies have shown temporal concordance between increased oxidative stress and increased mitochondrial dysfunction. One study found that rat kidney mitochondria treated with 100 μM uranium acetate showed significant ROS formation after 30 minutes of treatment, while mitochondrial membrane potential and mitochondrial membrane permeability were not altered significantly until 40 minutes after treatment, at which point both showed time-dependant decreases (Shaki et al., 2012).
Incidence concordance
Some studies showed incidence concordance for the relationship between increased oxidative stress and increased mitochondrial dysfunction.
One article assessed the impact of 500 μM depleted uranium treatment on human proximal tubular cell mitochondria for 24 hours and found that ROS production increased by 4.62 times compared to the control level while mitochondrial membrane potential was reduced by only 3.8 times compared to the control (Hao et al., 2014). Another study investigated the effects of 20 μg/cm2 titanium nanoparticle treatment for 24 h on rat cancerous brain cells (Huerta-García et al., 2014). They found that ROS production increased by 5.5 times the control level and that mitochondrial depolarization was increased by only 3.4 times the control level (Huerta-García et al., 2014). A study of the effects of Au1.4MS gold nanoparticles on HeLa cells found that 100 μM treatment showed a dose-dependant increase in oxidative stress that was seen as early as 12 hours post-treatment and mitochondrial potential was also decreased in a dose-dependant manner at the same time (Pan et al., 2009). Another study conducted on rats treated with mercury at a dose of 3 mg/kg body weight for 24 hours found that kidney mitochondria from treated rats showed an increase of 11.5 times the control level of lipid peroxidation and also showed a decreased ability to accumulate calcium ions within the mitochondria and decreased transmembrane potential of the mitochondria (Buelna-Chontal et al., 2017). This study also showed that there was a decrease in mitochondrial respiratory function that was reflected in the ratio between the oxygen consumption rate after the addition of ADP and the oxygen consumption rate without ADP (the RC). The control RC was 4.7 times higher than the RC of the treated rat mitochondria . A study of the effects of cisplatin on rat kidney mitochondria found that the GSH/GSSG ratio was lower 76% than the control. In treated mitochondria, lipid peroxidation was increased by 1.6 times, and carbonyl protein was increased by 1.9 times the control levels, while a 25% reduction in ATP content was observed compared tothe control (Santos et al., 2007). Mouse embryo fibroblasts treated with 6.25 μg/mL of nickel-refining fumes for 24 hours resulted in GSH content and ATP levels that were both significantly decreased from the control (Wang et al., 2016).
Essentiality
There is evidence that in the absence of the induction of oxidative stress, and particularly of ROS production, mitochondrial dysfunction and cellular death were completely blocked (Almofti et al., 2003; Miyayama et al., 2013). The prevention of oxidative stress was achieved through treatment with thiol-containing antioxidants such as GSH and MT, which are able to chelate metal ions themselves and deplete ROS molecules within the cell to their proper concentration (Almofti et al., 2003; Jozefczak et al., 2012; Miyayama et al., 2013). The induction of changes in mitochondrial membrane potential independent of ROS production, have also been shown to cause changes in ROS production rate (Suski et al., 2012).

Uncertainties and inconsistencies:
Uncertainties and inconsistencies in this KER are listed below:
- One article had data which showed that a decrease in membrane potential preceded ROS formation when investigating temporal concordance (Kruidering et al., 1997). A decrease in mitochondrial membrane potential occurred after 10 or 15 minutes but ROS formation did not occur until 30 or 40 minutes when pig kidney mitochondria were treated with 100 and 500 μM of cisplatin.

Known modulating factors:
One modulating factor for the relationship between oxidative stress and mitochondrial dysfunction is age. Many sources have confirmed that mitochondrial ROS production is increased as a result of the mitohormesis hypothesis (Nissanka and Moraes, 2018; Zelenka, Dvorak, and Alan, 2015; Wei et al., 2015; Kudryavtseva et al., 2016). This theory explains that as organisms undergo cellular stresses, ROS are employed as signalling molecules for the stress response pathway (Nissanka and Moraes, 2018; Zelenka, Dvorak, and Alan, 2015; Wei et al., 2015; Kudryavtseva et al., 2016). However, as cells age, they eventually reach a threshhold of age-dependant damage whereupon ROS signalling would become chronic and would lead to mitochondrial dysfunction (Nissanka and Morans, 2018; Zelenka, Dvorak, and Alan, 2015; Wei et al., 2015; Kudryavtseva et al., 2016).
Another known modulating factor between oxidative stress and mitochondrial dysfunction is diabetes. Several studies show that mitochondrial ROS generation, mitochondrial calcium accumulation leading to mitochondrial swelling, and the opening of the mitochondrial permeability transition pore are increased in renal mitochondria from diabetic cases compared to non-diabetic renal mitochondria, and result in a quicker progression from oxidative stress to mitochondrial dysfunction (Forbes and Thorburn, 2018; Schiffer and Friederich-Persson, 2017). Diabetes causes changes in ROS generation due to the fact that cellular hyperglycemia induces increased pyruvate concentrations in the mitochondria (Forbes and Thorburn, 2018; Schiffer and Friederich-Persson, 2017). When pyruvate is used too quickly to supply the ETC with electrons the mitochondrial membrane becomes hyperpolarized and there is a resulting increase in ROS production (Schiffer and Friederich-Persson, 2017). Excessive nutrients in the cell also results in an increased need for insulin production that affects the endoplasmic reticulum (ER).because a large number of sulfide bonds must be formed to create insulin molecules and these reactions increase ROS production as a byproduct (Patergnani et al., 2021). This causes ER dysfunction and impaired protein folding, leading to a vicious cycle of mitochondrial stress leading to ER stress which leads to further mitochondrial stress, eventually inducing apoptosis. The hyperglycemic state of the cells also becomes chronic, leading to the further development of diabetes . These increases in oxidative stress are thereby able to induce heightened mitochondrial dysfunction at a faster rate than in a non-diabetic cell (Patergnani et al., 2021).
Similarly, high fat diets (HFD) have been known to induce renal dysfunction through mitochondrial dysfunction and oxidative stress (Sun et al., 2020). HFD-fed mice developed oxidative stress and mitochondrial dysfunction as a result of the upregulated expression of Gp91, a subunit of NADPH oxidase that is commonly identified as a marker of oxidative stress . Mitochondria were also more numerous in the HFD-fed mice and were releasing increased cytochrome c content, indicating that mitochondrial dysfunction was present and that it was initiating apoptosis (Sun et al., 2020).

Response-response relationship:
There are not many studies showing a response-response relationship for oxidative stress leading to mitochondrial dysfunction. There is one study which shows the relationship between mitochondrial superoxide production and mitochondrial content in mouse embryo fibroblasts using benzo[a]pyrene (B[a]P) to induce mitochondrial superoxides with varying polyphenols to modulate the response (Omidian, Rafiei, and Bandy, 2020). The mitochondrial content can be used to observe changes in the rate of mitochondrial biogenesis and mitophagy, allowing for observation of mitochondrial dysfunction in the cell (Miller and Hamilton, 2012; Omidian, Rafiei, and Bandy, 2020). As mtROS content increased, the mitochondrial content in the cells decreased, with the relationship being strongly negative (r = -0.86) (Omidian, Rafiei, and Bandy, 2020). There was one other study which also showed the correlation between superoxide concentration and decreased mitochondrial function in human fibroblasts (Yakes and Van Houten, 1997). The mitochondrial function in the treated cells was assessed via the reduction of 3-(4,5-dimethylthiazol-2-yl)-2,5-diphenyl tetrazolium bromide (MTT) . This study found that when the fibroblasts were treated with H2O2 concentrations from 0 to 400 μM, the cells showed a steep linear reduction of MTT up to 200 μM reaching approximately 20% of the MTT unreduced in comparison with the control . Further examination of their figure revealed that the correlation coefficient for the treatments up to 200 μM showed a very strong negative correlation (r = -0.99). Treatment with 400 μM H2O2 did not result in a significant further reduction of MTT (Yakes and Van Houten, 1997).

Time scale:
There are too few studies showing the temporal aspect of the relationship between oxidative stress and mitochondrial dysfunction to identify a time-scale. Further research will be required in order to understand the timing of this relationship.

Feedback loops:
There is a known feedback loop for the relationship between oxidative stress and calcium homeostasis. The formation of ROS within the mitochondria leads to the disruption of homeostasis, causing the opening of the mitochondrial permeability transition pore and a decrease in membrane permeability when sufficient ROS is accumulated to reach the mPTP ROS threshold (Rottenberg and Hoek, 2017; Zorov, Juhaszova, and Sollott, 2006; Zorov, Juhaszova, and Sollott, 2014; Park, Lee, and Choi, 2011). The opening of the mPTP also induces a burst of ROS formation, which is delayed by a few seconds from the loss of mitochondrial membrane potential, and is a result of conformational changes to complex I of the mitochondrial electron transport chain (Zorov, Juhaszova, and Sollott, 2006; Park, Lee, and Choi, 2011). This ROS burst is able to leave the affected mitochondria due to the open mPTP and the decrease in membrane permeability. These molecules then go on to interact with other mitochondria . These ROS molecules act as secondary messengers, activating the RIRR process in neighbouring mitochondria until the cell eventually undergoes apoptosis (Zorov, Juhaszova, and Sollott, 2006; Zorov, Juhaszova, and Sollott, 2014; Park, Lee, and Choi, 2011).

Taxonomic applicability:
The domain of applicability pertains to only eukaryotic organisms, as prokaryotic organisms do not have mitochondria (Lynch and Marinov, 2017).

References:
Almofti, M.R., Ichikawa, T., Yamashita, K., Terada, H., Shinohara, Y. (2003). Silver
ion induces a cyclosporine a-insensitive permeability transition in rat liver
mitochondria and release of apoptogenic cytochrome c. J. Biochem., 134, 43–49. doi: 10.1093/jb/mvg111
Belyaeva, E. A., Sokolova, T. V., Emelyanova, L. V., & Zakharova, I. O. (2012). Mitochondrial
electron transport chain in heavy metal-induced neurotoxicity : Effects of cadmium, mercury, and copper. Thescientificworld, 2012, 1-14. doi:10.1100/2012/136063
Bhatti, J. S., Bhatti, G. K., & Reddy, P. H. (2017). Mitochondrial dysfunction and oxidative
stress in metabolic disorders - A step towards mitochondrial based therapeutic strategies. Biochimica Et Biophysica Acta (BBA) - Molecular Basis of Disease, 1863(5), 1066-1077. doi:10.1016/j.bbadis.2016.11.010
Buelna-Chontal, M., Franco, M., Hernandez-Esquivel, L., Pavon, N., Rodriguez-Zalvala, J. S.,
Correa, F., . . . Chavez, E. (2017). CDP-choline circumvents mercury-induced mitochondrial damage and renal dysfunction. Cell Biology International, 41, 1356-1366. doi:10.1002/cbin.10871
Forbes, J. M., & Thorburn, D. R. (2018). Mitochondrial dysfunction in diabetic kidney
disease. Nature Review Nephrology, 14(5), 291. doi:10.1038/nrneph.2018.9
Guo, C., Sun, L., Chen, X., & Zhang, D. (2013). Oxidative stress, mitochondrial damage and
neurodegenerative diseases. Neural Regen Rex, 8(21), 2003-2014. doi:0.3969/j.issn.1673-5374.2013.21.009
Hao, Y., Ren, J., Liu, C., Li, H., Liu, J., Yang, Z., . . . Su, Y. (2014). Zinc protects human kidney
cells from depleted uranium induced apoptosis. Basic & Clinical Pharmacology & Toxicology, 114, 271-280. doi:10.1111/bcpt.12167
Huerta-García, E., Perez-Arizti, J. A., Marquez-Ramirez, S. G., Delgado-Buenrostro, N. L.,
Chirino, Y. I., Iglesias, G. G., & Lopez-Marure, R. (2014). Titanium dioxide nanoparticles induce strong oxidative stress and mitochondrial damage in glial cells. Free Radical Biology and Medicine, 73, 84-94. doi:10.1016/j.freeradbiomed.2014.04.026
Jozefczak, M., Remans, T., Vangronsveld, J., & Cuypers, A. (2012). Glutathione is a key player
in metal-induced oxidative stress defenses. Int.J.Mol.Sci., 13(3), 3145-3175. doi:10.3390/ijms13033145
Kruidering, M., Van De Water, B., De Heer, E., Mulder, G. J., & Nagelkerke, J. F. (1997).
Cisplatin-induced nephrotoxicity in porcine proximal tubular cells: Mitochondrial dysfunction by inhibition of complexes I to IV of the respiratory chain. The Journal of Pharmacology and Experimental Therapeutics, 280(2), 638-649.
Kudryavtseva, A. V., Krasnov, G. S., Dmitriev, A. A., Alekseev, B. Y., Kardymon, O. L.,
Sadritdinova, A. F., . . . Snezhkina, A. V. (2016). Mitochondrial dysfunction and oxidative stress in aging and cancer. Oncotarget, 7(29), 44879-44905. doi:10.18632/oncotarget.9821
Miller, B. F., & Hamilton, K. L. (2012). A perspective on teh determination of mitochondrial
biogenesis. Am. J. Physiol. Endocrinol. Metab., 302(5), 496-499. doi:10.1152/ajpendo.00578.2011
Miyayama, T., Arai, Y., Suzuki, N., & Hirano, S. (2013). Mitochondrial electron transport is
inhibited by disappearance of metallothionein in human bronchial epithelial cells follwoing exposure to silver nitrate. Toxicology, 305, 20-29. doi:10.1016/j.tox.2013.01.004
Nissanka, N., & Moraes, C. T. (2018). Mitochondrial DNA damage and reactive oxygen species
in neurodegenerative disease. FEBS Lett., 592(5), 728-742. doi:10.1002/1873-3468.12956
Lynch, M., & Marinov, G. K. (2017). Membranes, energetics, and evolution across the prokaryote-eukaryote divide. eLife, 6, e20437. 10.7554/eLife.20437
Omidian, K., Rafiei, H., & Bandy, B. (2020). Increased mitochondrial content and function by
resveratrol and select flavonoids protects against benzo[a]pyrene-induced bioenergetic dysfunction and ROS generation in a cell model of neoplastic transformation. Free Radical Biology and Medicine, 152, 767-775. doi:https://doi-org.proxy.lib.uwaterloo.ca/10.1016/j.freeradbiomed.2020.01.021
Pan, Y., Leifer, A., Ruau, D., Neuss, S., Bonrnemann, J., Schmid, G., . . . Jahnen-Dechent, W.
(2009). Gold nanoparticles of diameter 1.4 nm trigger necrosis by oxidative stress and mitochondrial damage. Small, 5(8), 2067-2076. doi:10.1002/smll.200900466
Park, J., Lee, J., & Choi, C. (2011). Mitochondrial network determines intracellular ROS
dynamics and sensitivity to oxidative stress through switching inter-mitochondrial messengers. Plos One, 6(8), e23211. doi:10.1371/journal.pone.0023211
Patergnani, S., Bouhamida, E., Leo, S., Pinton, P., & Rimessi, A. (2021). Mitochondrial
oxidative stress and "mito-inflammation": Actors in the diseases. Biomedicines, 9(2), 216. doi:10.3390/biomedicines9020216
Santos, N. A. G., Catão, C. S., Martins, N. M., Curti, C., Bianchi, M. L. P., & Santos, A. C.
(2007). Cisplatin-induced nephrotoxicity is associated with oxidative stress, redox state unbalance, impairment of energetic metabolism and apoptosis in rat kidney mitochondria. Archives of Toxicology, 81(7), 495-504. doi:10.1007/s00204-006-0173-2
Schiffer, T. A., & Friederich-Persson, M. (2017). Mitochondrial reactive oxygen species and
kidney hypoxia in the development of diabetic nephropathy. Front. Physiol., 8:211. doi:10.3389/fphys.2017.00211
Shaki, F., Hosseini, M. J., Ghazi-Khansari, M., & Pourahmad, J. (2012). Toxicity of depleted
uranium on isolated rat kidney mitochondria. Biochimica Et Biophysica Acta - General Subjects, 1820(12), 1940-1950. doi:10.1016/j.bbagen.2012.08.015
Sun, Y., Ge, X., He, J., Wei, X., Du, J., Sum, J., . . . Li, Y. C. (2020). High-fat diet promotes
renal injury by inducing oxidative stress and mitochondrial dysfunction. Cell Death and Disease, 11, 914. doi:10.1038/s41419-020-03122-4
Suski, J. M., Lebiedzinska, M., Bonora, M., Pinton, P., Duszynski, J., & Wieckowski. M.R.
(2012). Relation between mitochondrial membrane potential and ROS formation. Mitochondrial Bioenergetics, 810, 183-205. doi:10.1007/978-1-61779-382-0_12
Wang, Y., Wang, S., Jia, L., Zhang, L., Ba, J., Han, D., . . . Wu, Y. (2016). Nickel-refining
fumes induced DNA damage and apoptosis of NIH/3T3 cells via oxidative stress. International Journal of Environmental Research and Public Health, 13(7), 629-644. doi:10.3390/ijerph13070629
Wei, Y., Zhang, Y., Cai, Y., & Xu, M. (2015). The role of mitochondria in mTOR-regulated
longevity. Biol. Rev., 90, 167-181. doi:10.1111/brv.12103
Yakes, F. M., & Van Houten, B. (1997). Mitochondrial DNA damage is more extensive and
persists longer than nuclear DNA damage in human cells following oxidative stress. Proc.Natl.Acad.Sci.U.S.A., 94, 514-519. doi:10.1073/pnas.94.2.514
Zelenka, J., Dvorak, A., & Alan, L. (2015). L-lactate protects skin fibroblasts against aging-
asociated mitochondrial dysfunction via mitohormesis. Oxidative Medicine and Cellular Longevity, 2015 doi:10.1155/2015/351698
Zhang, H., Chang, Z., Mehmood, K., Abbas, R. Z., Nabi, F., Rehman, M. U., . . . Zhou, D.
(2018). Nano copper induces apoptosis in PK-15 cells via a mitochondria-mediated pathway. Biological Trace Element Research, 181(1), 62-70. doi:10.1007/s12011-017-1024-0
Zorov, D. B., Juhaszova, M., & Sollot, S. J. (2006). Mitochondrial ROS-induced ROS release:
An update and review. Biochimica Et Biophysica Acta, 5(1757), 509-517. doi:10.1016/j.bbabio.2006.04.029
Zorov, D. B., Juhaszova, M., & Sollot, S. J. (2014). Mitochondrial reactive oxygen species
(ROS) and ROS-induced ROS release. Physiol. Rev., 94(3), 909-950. doi:10.1152/physrev.00026.2013